Text mining of the figure suggests these Homo sapiens genes: ESR2, PRKACA, NR4A1, CREB5, TP53, CREB3L2, CREB3L1, CREB3L3, CREB3, PRKACG, CREB1, PRKAR2A, PRKAR1A, PRKAR2B, ATF2, BCL2L1, ATF1, CREB3L4, PRKACB, PRKAR1B, CREM

Caption: The transcription regulation of mitochondrial gene expression by CREB, ER, GR, and PPARγ2 have been reported. PKA mediated phosphorylation of CREB leads to CREB binding to cyclic AMP response elements (CREs) within the mitochondrial genome that promotes neuronal survival. Alongside p53-dependent transcription from mitochondrial genome may also result in neuronal cell death. It is well established that p53 and Nur-77 complexes with Bcl-xL and Bcl-2 present on mitochondrial membrane which subsequently triggers the downstream cascade of apoptosis via mitochondrial transcription independent pathway.
Paper: Mitochondrial Nuclear Receptors and Transcription Factors: Who’s Minding the Cell?. Junghee Lee, et al. J Neurosci Res. ;86(5):961-971. PMC2670446, F2
Pathway figure: Mitochondrial Nuclear Receptors and Transcription Factors: Who’s Minding the Cell?
